RNU6-403P (Homo sapiens): relations recorded in Comparative Toxicogenomics Database

RNU6-403P is affected by S-(1,2-dichlorovinyl)-L-cysteine [PMID 35811015]; lipopolysaccharide [PMID 35811015].